Reaction: O2 + Ferredoxin + 4-Cresol <-> H2O + Oxidized ferredoxin + 4-Hydroxybenzaldehyde (SABIO-RK)